CCR5-OPRK1 complex
Homo sapiens, CORUM

Functions: G protein-coupled receptor signaling pathway; G protein-coupled opioid receptor signaling pathway; chemokine-mediated signaling pathway
Cell line: CEMx174 lymphocytes
Purification: coimmunoprecipitation
Reference: PMID 12413885

Subunits (2):
- CCR5 (C-C motif chemokine receptor 5): C-C chemokine receptor type 5
- OPRK1 (opioid receptor kappa 1): Kappa-type opioid receptor
